Regulator: profenamine
Type: chemical
Organism: Homo sapiens
Identifier: CHEBI:313639

Targets:
profenamine (chemical) down-regulates MAPK10 by chemical inhibition. PMID 19261605